# The Apolipoprotein A2 (ALP-A2) Family (TC 9.B.445)

Transporter Classification Database family. Class 9: Incompletely Characterized Transport Systems; subclass 9.B: Putative transport proteins.

The Apolipoprotein A2 (ALP-A2) Family It may stabilize the HDL (high density lipoprotein) structure by its association with lipids, and thereby affect HDL metabolism. Transport of β-amyloid from brain to eye causes retinal degeneration in Alzheimer's disease (Cao et al. 2024). The eye is closely connected to the brain, providing a unique window to detect pathological changes in the brain. Cao et al. 2024 discovered β-amyloid (Aβ) deposits along the ocular glymphatic system in patients with Alzheimer's disease (AD) and a 5×FAD transgenic mouse model. Aβ from the brain can flow into the eyes along the optic nerve through cerebrospinal fluid (CSF), causing retinal degeneration. Aβ is mainly observed in the optic nerve sheath, the neural axon, and the perivascular space, which might represent the critical steps of Aβ transport from the brain to the eyes. Aquaporin-4 facilitates the influx of Aβ in brain-eye transport and out-excretion of the retina, and its absence or loss of polarity exacerbates brain-derived Aβ induced damage and visual impairment. Thus, brain-to-eye Aβ transport is a major contributor to AD retinopathy, highlighting a new therapeutic avenue in ocular and neurodegenerative disease (Cao et al. 2024).